5-methylfurtrethonium
Homo sapiens, Comparative Toxicogenomics Database, MeSH C008446

Interactions in context:
- brucine promotes the reaction [5-methylfurtrethonium binds to CHRM1 protein] (PMID 9224827)
- CHRM1 protein binds to 5-methylfurtrethonium (PMID 9224827)
- CHRM2 protein binds to 5-methylfurtrethonium (PMID 9224827)
- eburnamonine promotes the reaction [5-methylfurtrethonium binds to CHRM2 protein] (PMID 9224827)
- brucine promotes the reaction [5-methylfurtrethonium binds to CHRM3 protein] (PMID 9224827)
- CHRM3 protein binds to 5-methylfurtrethonium (PMID 9224827)
- brucine promotes the reaction [5-methylfurtrethonium binds to CHRM4 protein] (PMID 9224827)
- CHRM4 protein binds to 5-methylfurtrethonium (PMID 9224827)
